probable permease of ABC transporter (PA0205)

Organism: Pseudomonas aeruginosa PAO1
Location: Cytoplasmic Membrane
General function: transport

Gene Ontology
Component: membrane
Process: transport